Relations of Homo sapiens MIR548E in Comparative Toxicogenomics Database, through Pathway Commons

MIR548E is affected by 2,3,7,8-tetrachlorodibenzodioxine [PMID 30096437]; ochratoxin A [PMID 30428381]; sodium fluoride [PMID 26339601].